ModelSEED biochemistry: compounds

an isonitrile (cpd44750): formula CNR, charge 0; SMILES *[N+]#[C-]; synonyms an isocyanide; MetaCyc Isocyanides
a guanido compound (cpd44751): MetaCyc Guanido-Compounds
a depsipeptide (cpd44752): formula C10H11N4O7R5, charge 0; SMILES *C([NH3+])C(=O)NC(*)C(=O)OC(*)C(=O)NC(*)C(=O)NC(*)C(=O)[O-]; MetaCyc Depsipeptides
a pyruvoyl cofactor (cpd44753): formula C3H3O2R, charge 0; SMILES *C(=O)C(C)=O; synonyms a pyruvoyl group; MetaCyc CPD0-2654
colanic acid (E. coli K-12) (cpd44754): formula C129H186O100R2, charge -6; SMILES *O[C@@H]1O[C@H](CO)[C@@H](O)[C@H](O[C@@H]2O[C@@H](C)[C@@H](O[C@H]3O[C@@H](C)[C@@H](O[C@@H]4O[C@H](CO)[C@@H](O)[C@H](O[C@@H]5O[C@@H](C)[C@@H](O[C@H]6O[C@@H](C)[C@@H](O[C@@H]7O[C@H](CO)[C@@H](O)[C@H](O[C@@H]8O[C@@H](C)[C@@H](O[C@H]9O[C@@H](C)[C@@H](O*)[C@@H](O[C@H]%10O[C@H](CO)[C@H](O)[C@H](O[C@@H]%11O[C@H](C(=O)[O-])[C@@H](O[C@H]%12O[C@@H]%13CO[C@@](C)(C(=O)[O-])O[C@@H]%13[C@H](O)[C@H]%12O)[C@H](O)[C@H]%11O)[C@H]%10OC(C)=O)[C@@H]9O)[C@@H](OC(C)=O)[C@@H]8O)[C@H]7O)[C@@H](O[C@H]7O[C@H](CO)[C@H](O)[C@H](O[C@@H]8O[C@H](C(=O)[O-])[C@@H](O[C@H]9O[C@@H]%10CO[C@@](C)(C(=O)[O-])O[C@@H]%10[C@H](O)[C@H]9O)[C@H](O)[C@H]8O)[C@H]7OC(C)=O)[C@@H]6O)[C@@H](OC(C)=O)[C@@H]5O)[C@H]4O)[C@@H](O[C@H]4O[C@H](CO)[C@H](O)[C@H](O[C@@H]5O[C@H](C(=O)[O-])[C@@H](O[C@H]6O[C@@H]7CO[C@@](C)(C(=O)[O-])O[C@@H]7[C@H](O)[C@H]6O)[C@H](O)[C@H]5O)[C@H]4OC(C)=O)[C@@H]3O)[C@@H](OC(C)=O)[C@@H]2O)[C@H]1O; synonyms E unit; M-antigen; MetaCyc CPD-21504
colanic acid (E. coli K-12) attached to lipid anchor (cpd44755): formula C184H275O106P2R, charge -8; SMILES *O[C@H]1[C@@H](O[C@H]2O[C@H](CO)[C@H](O)[C@H](O[C@@H]3O[C@H](C(=O)[O-])[C@@H](O[C@H]4O[C@@H]5CO[C@@](C)(C(=O)[O-])O[C@@H]5[C@H](O)[C@H]4O)[C@H](O)[C@H]3O)[C@H]2OC(C)=O)[C@H](O)[C@H](O[C@H]2[C@@H](OC(C)=O)[C@H](O)[C@H](O[C@@H]3[C@@H](O)[C@H](O[C@H]4[C@@H](O[C@H]5O[C@H](CO)[C@H](O)[C@H](O[C@@H]6O[C@H](C(=O)[O-])[C@@H](O[C@H]7O[C@@H]8CO[C@@](C)(C(=O)[O-])O[C@@H]8[C@H](O)[C@H]7O)[C@H](O)[C@H]6O)[C@H]5OC(C)=O)[C@H](O)[C@H](O[C@H]5[C@@H](OC(C)=O)[C@H](O)[C@H](O[C@@H]6[C@@H](O)[C@H](O[C@H]7[C@@H](O[C@H]8O[C@H](CO)[C@H](O)[C@H](O[C@@H]9O[C@H](C(=O)[O-])[C@@H](O[C@H]%10O[C@@H]%11CO[C@@](C)(C(=O)[O-])O[C@@H]%11[C@H](O)[C@H]%10O)[C@H](O)[C@H]9O)[C@H]8OC(C)=O)[C@H](O)[C@H](O[C@H]8[C@@H](OC(C)=O)[C@H](O)[C@H](O[C@@H]9[C@@H](O)[C@@H](OP(=O)([O-])OP(=O)([O-])OC/C=C(/C)CC/C=C(/C)CC/C=C(/C)CC/C=C(/C)CC/C=C(/C)CC/C=C(/C)CC/C=C(/C)CC/C=C(/C)CC/C=C(\C)CC/C=C(\C)CCC=C(C)C)O[C@H](CO)[C@H]9O)O[C@H]8C)O[C@H]7C)O[C@H](CO)[C@H]6O)O[C@H]5C)O[C@H]4C)O[C@H](CO)[C@H]3O)O[C@H]2C)O[C@H]1C; MetaCyc Colanic-Acid-PP-Und; reaction: 2 4,6-pyr-alpha-D-Gal-(1->4)-beta-D-GlcA-(1->3)-2-O-Ac-alpha-D-Gal-(1->3)-alpha-L-Fuc-(1->4)-3-O-Ac-alpha-L-Fuc-(1->3)-alpha-D-Glc-PP-Und <=> H+ + Bactoprenyl diphosphate + colanic acid (E. coli K-12) attached to lipid anchor (rxn59978)
a fluorobenzoate (cpd44756): MetaCyc CPD-10572
an acetylenic compound (cpd44757): formula C2R2, charge 0; SMILES *C#C*; MetaCyc Acetylenic-Compounds
an alkyne (cpd44758): MetaCyc Alkynes
an antimicrobial agent (cpd44759): MetaCyc an-antimicrobial-agent
an 11,13-icosadienoate (cpd44761): formula C20H35O2, charge -1, mass 307.495; SMILES CCCCCCC=CC=CCCCCCCCCCC(=O)[O-]; InChIKey UNFHLCKMPAPDAZ-UHFFFAOYSA-M; synonyms 11,13-eicosadienoic acid; an 11,13-eicosadienoate; MetaCyc 11-13-Eicosadienoates
an imine (cpd44762): formula CHNR3, charge 1; SMILES *[NH+]=C(*)*; MetaCyc Imines
a dinitrosyl iron complex (cpd44763): formula FeN2O2R2S2, charge 0; SMILES *[S][Fe]([N]=O)([N]=O)[S]*; synonyms DNIC; MetaCyc DNIC
an acyl phosphatidylglycerol (n-C16:1) (cpd44764): formula C39H69O11PR, charge -1; SMILES *C(=O)OC[C@H](O)COP(=O)([O-])OC[C@@H](COC(=O)CCCCCCCCC/C=C/CCCC)OC(=O)CCCCCCCCC/C=C/CCCC; MetaCyc CPD0-2198
noroxomaritidine (cpd44766): formula C16H18NO3, charge 1, mass 271.315; SMILES COc1cc2c(cc1O)C[NH+]1CCC23C=CC(=O)CC13; InChIKey VEXDOCFQMVMPHJ-UHFFFAOYSA-O; synonyms 8-hydroxy-9-methoxy-4,4a-dihydro-3H,6H-5,10b-ethanophenanthridin-3-one; MetaCyc CPD-19426
N-methyl-DL-aspartate (cpd44768): formula C5H8NO4, charge -1, mass 145.115; SMILES C[NH2+]C(CC(=O)[O-])C(=O)[O-]; InChIKey HOKKHZGPKSLGJE-UHFFFAOYSA-M; synonyms N-methyl-aspartic acid; MetaCyc N-methyl-DL-aspartate
4-(isopropenyl)pimeloyl-CoA (cpd44769): formula C31H45N7O19P3S, charge -5, mass 944.713; SMILES C=C(C)C(CCC(=O)[O-])CCC(=O)SCCNC(=O)CCNC(=O)[C@H](O)C(C)(C)COP(=O)([O-])OP(=O)([O-])OC[C@H]1O[C@@H](n2cnc3c(N)ncnc32)[C@H](O)[C@@H]1OP(=O)([O-])[O-]; InChIKey MMVSLYGQTPIZDG-IHEBCORQSA-I; MetaCyc 4-Isopropenyl-Pimelyl-CoA; reaction: H2O + 4-Isopropenyl-2-oxy-cyclohexanecarboxyl-CoA <=> H+ + 4-(isopropenyl)pimeloyl-CoA (rxn59030)
3-amino-3-phenylpropanoyl-CoA (cpd44770): formula C30H42N8O17P3S, charge -3, mass 911.686; SMILES CC(C)(COP(=O)([O-])OP(=O)([O-])OC[C@H]1O[C@@H](n2cnc3c(N)ncnc32)[C@H](O)[C@@H]1OP(=O)([O-])[O-])[C@@H](O)C(=O)NCCC(=O)NCCSC(=O)CC([NH3+])c1ccccc1; InChIKey SUUAAMNYLVZHRN-NVQRUNIKSA-K; MetaCyc CPD-19832
malyl-CoA (cpd44771): formula C25H35N7O20P3S, charge -5, mass 878.568; SMILES CC(C)(COP(=O)([O-])OP(=O)([O-])OC[C@H]1O[C@@H](n2cnc3c(N)ncnc32)[C@H](O)[C@@H]1OP(=O)([O-])[O-])C(O)C(=O)NCCC(=O)NCCSC(=O)CC(O)C(=O)[O-]; InChIKey HJQWLHMLMCDAEL-SUJWSWFOSA-I; synonyms (2R)-4-malyl-CoA; MetaCyc CPD-15846
a coenzyme A-activated compound (cpd44773): synonyms a CoA derivative; a CoA-activated compound; MetaCyc All-Coas
a (2E)-unsaturated long-chain fatty acid (cpd44774): formula C13H22O2R, charge -1; SMILES *CCCCCCCCCC/C=C/C(=O)[O-]; synonyms a trans-2-unsaturated long-chain fatty acid; an alpha,beta-unsaturated long-chain fatty acid; MetaCyc 2E-unsaturated-long-chain-fatty-acid
a hydroxylated fatty acid derivative (cpd44775): MetaCyc Hydroxy-fatty-acid-derivs
a nonspecific small molecule (cpd44776): MetaCyc Compounds-Holder-Class
a mycolipenoate (cpd44777): formula C26H48O2R, charge -1; SMILES *CCCCCCCCCCCCCCCCC[C@H](C)C[C@H](C)/C=C(\C)C(=O)[O-]; synonyms a mycolipenic acid; a mycothienoate; a mycothienoic acid; MetaCyc Mycolipenic-Acids
a 15-methylhexenoate (cpd44778): synonyms iso-17:1; MetaCyc 15-Methylhexenoate
an O-methylated amino acid (cpd44779): synonyms an O-methyl amino acid; an amino acid methyl-ester; MetaCyc O-Methylated-Amino-Acids
a C-methylated amino acid (cpd44780): synonyms a C-methyl amino acid; MetaCyc C-Methylated-Amino-Acids
an HpOTre (cpd44781): synonyms HpOT; HpOTre; a hydroperoxy octadecatrienoate; an HpOT; MetaCyc Hydroperoxy-octadecatrienoates
an HpEPE (cpd44782): synonyms HpEPE; a hydroperoxyeicosapentaenoate; a hydroperoxyicosapentaenoate; MetaCyc HpEPE
a DiHpOTrE (cpd44783): synonyms DiHpOT; DiHpOTrE; a DiHpOT; a dihydroperoxy octadecatrienoate; MetaCyc DiHpOTrE
a pyrethroid (cpd44784): MetaCyc Pyrethroids
3-hydroxy-D-aspartate (cpd44785): formula C4H6NO5, charge -1, mass 148.095; SMILES [NH3+][C@@H](C(=O)[O-])C(O)C(=O)[O-]; InChIKey YYLQUHNPNCGKJQ-ZILXKATJSA-M; MetaCyc CPD0-2079
an isonitrile lipopeptide (cpd44787): formula C14H20N4O3R2, charge 0; SMILES *[C@H](CC(=O)NCCCC[C@@H](CO)NC(=O)C[C@@H](*)[N+]#[C-])[N+]#[C-]; MetaCyc CPD-24911; reaction: 2 NADPH + an L-lysyl-[L-lysyl-carrier protein] + 2 a (3R)-3-isocyanyl-fatty acyl-[acp] <=> 2 NADP + 2 ACP + an isonitrile lipopeptide + a holo-[L-lysyl-carrier protein] (rxn58150)
a mycolipodienoate (cpd44788): synonyms a mycolipodienoic acid; a mycothidienoate; a mycothidienoic acid; MetaCyc Mycolipodienoic-Acids
a DiHOTrE (cpd44789): synonyms a dihydroxy-octadecatrienoate; MetaCyc DiHOTrE
an HOTrE (cpd44790): synonyms a hydroxy-octadecatrienoate; MetaCyc HOTrE
a HETrE (cpd44791): synonyms a hydroxyeicosatrienoate; a hydroxyicosatrienoate; MetaCyc HETrE
an OxoODE (cpd44792): synonyms an oxo-octadecadienoate; an oxo-octadecadienoic acid; MetaCyc OxoODE
a omega-3 fatty acid (cpd44793): MetaCyc Omega-3-Fatty-Acids
a divinyl ether fatty acid (cpd44794): MetaCyc Divinyl-ether-fatty-acids
an HpODE (cpd44795): synonyms a hydroperoxy-octadecadienoate; MetaCyc HPODE
a diHEPE (cpd44796): MetaCyc DiHEPE
an HHTrE (cpd44797): synonyms a hydroxy-heptadecatrienoate; MetaCyc HHTrE
a carotenoate (cpd44798): synonyms a carotenoic acid; MetaCyc Carotenoic-acid
a HEPE (cpd44799): MetaCyc HEPE
a diHETE (cpd44800): synonyms a dihydroxyeicosatetraenoate; a dihydroxyicosatetraenoate; MetaCyc diHETE
a omega-6 fatty acid (cpd44801): MetaCyc Omega-6-Fatty-Acids
an EET (cpd44802): synonyms an epoxyeicosatrienoate; an epoxyicosatrienoate; MetaCyc EET
an HpETrE (cpd44803): synonyms a hydroperoxyeicosatrienoate; a hydroperoxyicosatrienoate; MetaCyc HpETrE
a DiHETrE (cpd44804): synonyms a DHET; a DiHET; a dihydroxyeicosatrienoate; a dihydroxyicosatrienoate; MetaCyc DiHETrE
an HODE (cpd44805): synonyms a hydroxy-octadecadienoate; MetaCyc HODE
a DiHODE (cpd44806): synonyms a dihydroxyoctadecdienoate; a dihydroxyoctadecdienoic acid; MetaCyc DIHODE
a HETE (cpd44807): synonyms a hydroxyeicosatetraenoate; a hydroxyicosatetraenoate; MetaCyc HETE
an EpETE (cpd44808): synonyms an epoxyicosatetraenoate; an opoxyeicosatetraenoate; MetaCyc EpETE
an OxoEDE (cpd44809): synonyms an oxo-ecosadienoate; an oxo-eicosdienoic acid; an oxo-icosadienoate; an oxo-icosdienoic acid; MetaCyc OxoEDE
a polyunsaturated fatty acid (cpd44810): synonyms PUFA; MetaCyc Polyunsaturated-fatty-acids
a monounsaturated fatty acid (cpd44811): synonyms MUFA; MetaCyc Monounsaturated-fatty-acids
an omega-9 fatty acid (cpd44812): MetaCyc Omega-9-Fatty-Acids
a N-methyl D-amino acid (cpd44813): formula C3H6NO2R, charge 0; SMILES *[C@@H]([NH2+]C)C(=O)[O-]; MetaCyc N-Methyl-D-Amino-Acids
an aromatic D-amino acid (cpd44814): MetaCyc Aromatic-D-Amino-Acids
N,3-O-disulfo-D-glucosamine (cpd44815): formula C6H11NO11S2, charge -2, mass 337.273; SMILES O=S(=O)([O-])N[C@H]1C(O)O[C@H](CO)[C@@H](O)[C@@H]1OS(=O)(=O)[O-]; InChIKey AJBMJMMLWNUEAC-IVMDWMLBSA-L; MetaCyc N3-O-disulfo-D-glucosamine
a 7-deazapurine (cpd44816): formula C6H5N3, charge 0, mass 119.126; SMILES c1ncc2cc[nH]c2n1; InChIKey JJTNLWSCFYERCK-UHFFFAOYSA-N; MetaCyc 7-Deazapurines
an acyclonucleoside analogue (cpd44817): MetaCyc Acyclonucleoside-Analogues
[heparin]-alpha-N-acetyl-D-glucosamine 3-O-sulfate (cpd44818): formula C8H12NO9R2S, charge -1; SMILES *O[C@H]1O[C@H](CO)[C@@H](O*)[C@H](OS(=O)(=O)[O-])[C@H]1NC(C)=O; synonyms a heparin N-acetylglucosamine 3-O-sulfate; MetaCyc Heparin-NAcGlc-3S
a hexadecenoate (cpd44819): MetaCyc Hexadecenoates
an EpOME (cpd44820): synonyms an epoxyoctenoate; MetaCyc EpOME
an icosatrienoate (cpd44821): synonyms an eicosatrienoate; an eicosatrienoic acid; an icosatrienoic acid; MetaCyc Eicosatrienoates
a DiHDPE (cpd44822): synonyms a DiHDPA; a DiHDoPE; an dihydroxydocosapentaenoate; MetaCyc DiHDPE
a TriHOME (cpd44823): synonyms a trihydroxyoctadecenoate; a trihydroxyoctadecenoic acid; MetaCyc TriHOME
an HOME (cpd44824): synonyms a hydroxyoctadecenoate; MetaCyc HOME
an EpDPE (cpd44825): synonyms an EpDPA; an EpDoPE; an epoxydocosapentaenoate; MetaCyc EpDPE
a DiHOME (cpd44826): synonyms a DHOA; a dihydroxyoctadecenoate; a dihydroxyoctadecenoic acid; MetaCyc DiHOME
a vaccenate (cpd44827): formula C18H33O2, charge -1, mass 281.457; SMILES CCCCCCC=CCCCCCCCCCC(=O)[O-]; InChIKey UWHZIFQPPBDJPM-UHFFFAOYSA-M; synonyms 11-octadecenoate; a vaccenic acid; octadec-11-enoate; MetaCyc Vaccenate
an HpDHE (cpd44828): synonyms a hydroperoxydocosahexaenoate; an HpDHA; MetaCyc HPDHE
an EpODE (cpd44829): synonyms an epoxyoctadienoate; MetaCyc EpODE
a 5-methoxyuridine34 in tRNA (cpd44830): formula C10H12N2O13P2R2, charge -2; SMILES *OP(=O)([O-])OC[C@H]1O[C@@H](n2cc(OC)c(=O)[nH]c2=O)[C@H](O)[C@@H]1OP(=O)([O-])O*; synonyms mo5U34; MetaCyc 5-methoxyU34-tRNA; reaction: S-Adenosyl-L-methionine + 5-HYDROXYU34-TRNA <=> S-Adenosyl-homocysteine + H+ + a 5-methoxyuridine34 in tRNA (rxn59575)